Reaction: H(+) + (+)-epi-isozizaene + O2 + NADPH = NADP(+) + (5R)-albaflavenol + H2O
Mass and charge balanced.

The same reaction in each source database:
- ModelSEED: NADPH + O2 + H+ + epi-Isozizaene = H2O + NADP + (5R)-Albaflavenol

Names: (+)-epi-isozizaene,NADPH:oxygen oxidoreductase (5R-hydroxylating); (+)-epi-isozizaene,NADPH:oxygen oxidoreductase (5-hydroxylating); CYP170A1; R08853; epi-isozizaene 5-monooxygenase
EC numbers: 1.14.13.106 (Transferred entry: 1.14.15.39)
Source identifiers: ModelSEED rxn15823
MetaNetX MNXR198645
